2-epi-5-epi-valiolone synthase
EC 4.2.3.152
Class: Lyases > Carbon-oxygen lyases > Acting on phosphates
Systematic name: alpha-D-sedoheptulopyranose-7-phosphate phosphate-lyase (cyclizing; 2-epi-5-epi-valiolone-forming)
Also called: AcbC; ValA; CetA; SalQ; C7-cyclitol synthase

[Reaction]
* alpha-D-sedoheptulopyranose 7-phosphate = 2-epi-5-epi-valiolone + phosphate

[Reactions in KEGG]
* alpha-D-Sedoheptulopyranose 7-phosphate <=> 2-epi-5-epi-Valiolone + Orthophosphate (R10937)

[Substrates]
* alpha-D-sedoheptulopyranose 7-phosphate

[Products]
* 2-epi-5-epi-valiolone; phosphate

[Pathways]
* Acarbose and validamycin biosynthesis (map00525)
* Metabolic pathways (map01100)
* Biosynthesis of secondary metabolites (map01110)

[Comment]
* The enzyme is highly specific for alpha-D-sedoheptulopyranose 7-phosphate. It requires a divalent metal ion (Zn2+ or Co2+) and an NAD+ cofactor, which is transiently reduced during the reaction. The enzyme is involved in the biosynthesis of C7N-aminocyclitol natural products, such as the valienamine moiety of the antidiabetic drug acarbose and the crop protectant validamycin A. cf. EC 4.2.3.155, 2-epi-valiolone synthase and EC 4.2.3.154, demethyl-4-deoxygadusol synthase.

[Orthologs]
* 2-epi-5-epi-valiolone synthase (acbC, salQ, K19969)

[History]
* EC 4.2.3.152 created 2015, modified 2016

[References]
* Stratmann A et al. The AcbC protein from Actinoplanes species is a C7-cyclitol synthase related to 3-dehydroquinate synthases and is involved in the biosynthesis of the alpha-glucosidase inhibitor acarbose. J Biol Chem 274:10889-96 (1999) PMID:10196166
* Yu Y et al. Gene cluster responsible for validamycin biosynthesis in Streptomyces hygroscopicus subsp. jinggangensis 5008. Appl Environ Microbiol 71:5066-76 (2005) PMID:16151088
* Wu X et al. A comparative analysis of the sugar phosphate cyclase superfamily involved in primary and secondary metabolism. Chembiochem 8:239-48 (2007) PMID:17195255
* Choi WS et al. Genetic organization of the putative salbostatin biosynthetic gene cluster including the 2-epi-5-epi-valiolone synthase gene in Streptomyces albus ATCC 21838. Appl Microbiol Biotechnol 80:637-45 (2008) PMID:18648803
* Kean KM et al. Structure of a sedoheptulose 7-phosphate cyclase: ValA from Streptomyces hygroscopicus. Biochemistry 53:4250-60 (2014) PMID:24832673
